# Tolvaptan Predicted Metabolism Pathway new (PW176151)

Organism: Homo sapiens
Category: Metabolic

## Summary
Metabolites of Tolvaptan are predicted with biotransformer.

## Proteins
Cytochrome P450 3A4 (CYP3A4, P08684)

## Compounds and other labels in the diagram
Liver

## References
PMID 35536252